MNXR117217: ferredoxin:protochlorophyllide reductase (ATP-dependent)

Reaction: 2 a reduced ferredoxin [iron-sulfur] cluster (MNXM169) + 2 ATP (MNXM3) + protochlorophyllide a (MNXM738919) + 2 H2O (WATER) = 2 an oxidized ferredoxin [iron-sulfur] cluster (MNXM178) + 2 ADP (MNXM40333) + chlorophyllide a (MNXM735407) + 2 phosphate (MNXM9)
Mass and charge balanced.
Compounds:
- a reduced ferredoxin [iron-sulfur] cluster (MNXM169; metacycM:Reduced-ferredoxins), Fe2S2*8, charge 1, SMILES [*][*][Fe+2]1([*][*])[S-2][Fe+3]([*][*])([*][*])[S-2]1
- ATP (MNXM3; chebi:30616), C10H12N5O13P3, charge -4, SMILES NC1=NC=NC2=C1N=CN2[C@@H]1O[C@H](COP(=O)([O-])OP(=O)([O-])OP(=O)([O-])[O-])[C@@H](O)[C@H]1O
- protochlorophyllide a (MNXM738919; metacycM:MONO-VINYL-PROTOCHLOROPHYLLIDE-A), C35H30MgN4O5, charge -2, SMILES C=CC1=C2C=C3C(C)=C(CC)C4=N3~[Mg]35N2C(=C1C)C=C1C(C)=C(CCC(=O)[O-])C(=N1~3)C1=C2C(=C(C)C(=C4)N25)C(=O)[C-]1C(=O)OC
- H2O (WATER; mnx:WATER), H2O, charge 0, SMILES [H]O[H]
- an oxidized ferredoxin [iron-sulfur] cluster (MNXM178; metacycM:Oxidized-ferredoxins), Fe2S2*8, charge 2, SMILES [*][*][Fe+3]1([*][*])[S-2][Fe+3]([*][*])([*][*])[S-2]1
- ADP (MNXM40333; chebi:456216), C10H12N5O10P2, charge -3, SMILES NC1=NC=NC2=C1N=CN2[C@@H]1O[C@H](COP(=O)([O-])OP(=O)([O-])[O-])[C@@H](O)[C@H]1O
- chlorophyllide a (MNXM735407; metacycM:CHLOROPHYLLIDE-A), C35H32MgN4O5, charge -2, SMILES C=CC1=C2C=C3C(C)=C(CC)C4=N3~[Mg]35N2C(=C1C)C=C1[C@@H](C)[C@H](CCC(=O)[O-])C(=N1~3)C1=C2C(=C(C)C(=C4)N25)C(=O)[C-]1C(=O)OC
- phosphate (MNXM9; chebi:43474), HO4P, charge -2, SMILES [H]OP(=O)([O-])[O-]
EC numbers: 1.3.7.7 (ferredoxin:protochlorophyllide reductase (ATP-dependent))

The same reaction in each source database:
- MetaCyc RXN-11902: chlorophyllide a + 2 an oxidized ferredoxin [iron-sulfur] cluster + 2 ADP + 2 phosphate <= protochlorophyllide a + 2 a reduced ferredoxin [iron-sulfur] cluster + 2 ATP + 2 H2O
